Compound: 21-Deoxycortisol
KEGG compound C05497
Also called: 4-Pregnene-11beta,17alpha-diol-3,20-dione; 11beta,17alpha-Dihydroxyprogesterone

[Properties]
* Formula: C21H30O4
* Exact mass: 346.2144
* Mol weight: 346.46

[Reactions]
* 21-Deoxycortisol + [Reduced NADPH---hemoprotein reductase] + Oxygen <=> Cortisol + [Oxidized NADPH---hemoprotein reductase] + H2O (R02838, EC 1.14.14.16)
* 17alpha-Hydroxyprogesterone + 2 Reduced ferredoxin + Oxygen + 2 H+ <=> 21-Deoxycortisol + 2 Oxidized ferredoxin + H2O (R03329, EC 1.14.15.4)
* 21-Deoxycortisol + [Oxidized NADPH---hemoprotein reductase] + H2O <=> 11beta-Hydroxyprogesterone + [Reduced NADPH---hemoprotein reductase] + Oxygen (R04852, EC 1.14.14.19)
* 21-Deoxycortisol + [Reduced NADPH---hemoprotein reductase] + Oxygen <=> 11beta-Hydroxyandrost-4-ene-3,17-dione + Acetate + [Oxidized NADPH---hemoprotein reductase] + H2O (R13460, EC 1.14.14.32)

[Pathways]
* Steroid hormone biosynthesis (map00140)
* Metabolic pathways (map01100)

[Classification]
* Compounds with biological roles > Hormones and transmitters > Steroid hormones > Glucocorticoids
* Lipids > ST  Sterol lipids > ST02 Steroids > ST0203 C21 steroids (gluco/mineralocorticoids, progestogins) and derivatives

[Cross-references]
* CAS: 641-77-0
* PubChem: 7850
* LIPIDMAPS: LMST02030195
* NIKKAJI: J205.915K
